# Desferrioxamine E
KEGG compound C23094

[Properties]
  Formula: C27H48N6O9
  Exact mass: 600.3483
  Mol weight: 600.70

[Pathways]
  Biosynthesis of various siderophores (map00975)
  Metabolic pathways (map01100)
  Biosynthesis of secondary metabolites (map01110)

[Modules]
  Deferoxamine biosynthesis, lysine => deferoxamine E/B (M01053)

[Classification]
  Secondary metabolites in pathway maps [br08011.html] > Biosynthetic pathways and modules of secondary metabolites

[Cross-references]
  CAS: 26605-16-3
  PubChem: 520621136
